Organism: Pseudomonas aeruginosa PAO1
Location: Cytoplasmic Membrane
General function: cellular response to heat, cellular response to osmotic stress, cellular response to antibiotic, lipopolysaccharide core region biosynthetic process
Specific function: transferase activity, transferring acyl groups

Protein: 2-OH-lauroyltransferase (PA0011)